Candidate Mus musculus genes, from OCR of the figure and alias matching: oh, Tes, H2, ba, Och

Caption: Proposed biosynthetic pathway with GGGPS, DGGGPS and CarS acting as (isotopically labeled) feeding substrate gatekeepers. The pathway for endogenous GGPP is colored green, while the experimental feeding substrate pathways are indicated in blue (Poulter et al. ) and red (Eguchi et al. ). Dashed arrows indicate biochemically uncharacterized reactions. Crosses indicate reactions that are not possible (red) or thought impossible on the basis of enzyme characterization experiments or the feeding study result (orange). *GGK and GGPK have not been shown to be active on (partially) saturated isoprenoids. ** GGGPS can utilize phytyl-PP as a prenyl donor, but this has not been demonstrated for DGGGPS. *** Due to the substrate promiscuity of GGR (toward headgroups) and headgroup diversification enzymes (toward the lipid backbone and radyl tails), isoprenyl saturation and headgroup modification could occur in parallel
Paper: The catalytic and structural basis of archaeal glycerophospholipid biosynthesis. Niels A. W. de Kok, et al. Extremophiles. 2022;26(3):29. PMC9385802, F14
Pathway figure: Catalytic and structural basis of archaeal glycerophospholipid biosynthesis
